Pathway figure: Kegg PI3K/Akt‐Signaling pathway with highlighted dysregulated mRNA and their associated seed‐region matched miRNA
Paper: The PI3K/AKT signaling pathway: Associations of miRNAs with dysregulated gene expression in colorectal cancer. Martha L. Slattery, et al. Mol Carcinog. 2018 Feb;57(2):243-261. PMC5760356, F1
Possible Homo sapiens genes, matched automatically to the figure's text: MTOR, EBP, CHL1, RAC1, GNE, BCR, SYK, RBL2, PTEN, BAD, DCR, MIA

Caption: Kegg PI3K/Akt‐Signaling pathway with highlighted dysregulated mRNA and their associated seed‐region matched miRNA. Bold items depict negative beta coefficient between miRNA and mRNA
